Organism: Caenorhabditis elegans
Source: Phospho.ELM

Substrates and sites (2):
- oma-1 (CCCH-type zinc finger protein oma-1): T339 GVSGYSSAGSTPSQDLSSSSL; PMID 16289132
- skn-1 (BZIP domain-containing protein;Protein skinhead-1): S394 EVVPNDVFPTSNYAYIGMQND; PMID 16251270

Kinase or kinase group: GSK-3 Caeel
